cysteine peptidase A
KEGG ortholog K13538
Symbol: CPA
EC: 3.4.22.-

Functional classification:
KEGG Orthology (KO) > Brite Hierarchies > Protein families: metabolism > Peptidases and inhibitors
Peptidases and inhibitors > Cysteine peptidases > Family C1: papain family

References:
Mottram JC et al. A developmentally regulated cysteine proteinase gene of Leishmania mexicana. Mol Microbiol 6:1925-32 (1992) PMID:1508041
